Pathway figure: Glycerol-3-phosphate pathway
Paper: A fluorescence and HPLC-based activity assay system for lipid modifying enzymes: Lipin/Pah phosphatidic acid phosphatase as an optimized example. Franceine S. Welcome, et al. Methods Enzymol. 2026;728(NA). PMC13264702, F1

Caption: Lipin catalyzes a key branch point in the glycerol-3-phosphate pathway. Lipin is the only peripheral membrane protein in this pathway. The other members, glycerol phosphate acyltransferase (GPAT), acylglycerol phosphate acyltransferase (AGPAT), and diacylglycerol acyltransferase (DGAT) are integral membrane proteins and use one molecule of fatty acyl coenzyme A (FA-CoA) to generate their product. Lipin is a magnesium-dependent enzyme that generates diacylglycerol (DAG) from the hydrolysis of phosphatidic acid (PA). DAG is a starting material for the de novo biosynthesis of major membrane phospholipids phosphatidylcholine (PC), phosphatidylethanolamine (PE), and phosphatidylserine (PS). PA is a precursor for other lipids such as phosphatidylinositol (PI) and cardiolipin (CL)
